Network: APRT deficiency in purine salvage pathway
KEGG network element N01419, Homo sapiens
Type: Variant

Definition
Adenine // APRT*

Steps
Step 1: The mutant APRT* fails to act on Adenine.

Variants
353v1 (APRT*)  APRT deficiency

Metabolites
Adenine (C00147)

Genes
APRT; adenine phosphoribosyltransferase (GeneID 353)

Network maps
Purine salvage pathway (nt06027)

Diseases
Adenine phosphoribosyltransferase deficiency (H00195)

References
Ceballos-Picot I et al. 2,8-Dihydroxyadenine urolithiasis: a not so rare inborn error of purine metabolism. Nucleosides Nucleotides Nucleic Acids 33:241-52 (2014) doi:10.1080/15257770.2013.853780
